 N-acetylmuramic acid PTS permease

Organism: Escherichia coli K-12

Subunits
Glucose-specific phosphotransferase enzyme IIA component (crr, UniProt P69783), EC 2.7.1.-. Involved in sugar:hydrogen symporter activity. The phosphoenolpyruvate-dependent sugar phosphotransferase system (sugar PTS), a major carbohydrate active -transport system, catalyzes the phosphorylation of incoming sugar substrates concomitantly with their translocation across the cell membrane. This system is involved in glucose transport.
PTS system N-acetylmuramic acid-specific EIIBC component (murP, UniProt P77272), EC 2.7.1.69. Involved in protein-N(PI)-phosphohistidine-sugar phosphotransferase activity. The phosphoenolpyruvate-dependent sugar phosphotransferase system (sugar PTS), a major carbohydrate active -transport system, catalyzes the phosphorylation of incoming sugar substrates concomitantly with their translocation across the cell membrane. This system is involved in N-acetylmuramic acid (MurNAc) transport, yielding cytoplasmic MurNAc-6-P. Is responsible for growth on MurNAc as the sole source of carbon and energy. Is also able to take up anhydro-N-acetylmuramic acid (anhMurNAc), but cannot phosphorylate the carbon 6, probably because of the 1,6- anhydro ring.

Transport
HPr - phosphorylated [Cytosol] + MurNAc [Periplasmic Space] => HPr [Cytosol] + MurNAc-6-P [Cytosol]; enzyme in Inner Membrane
Erythrose [Periplasmic Space] => D-Erythrose 4-phosphate [Cytosol] + [PTS enzyme I]-L-histidine [Cytosol] +  [PTS enzyme I]-Nπ-phospho-L-histidine [Cytosol]; enzyme in Inner Membrane
MurNAc [Periplasmic Space] + HPr - phosphorylated [Cytosol] => HPr [Cytosol] + MurNAc-6-P [Cytosol]; enzyme in Inner Membrane
HPr - phosphorylated [Cytosol] + MurNAc [Cytosol] => MurNAc-6-P [Cytosol] + HPr [Cytosol]; enzyme in Inner Membrane

Reactions it takes part in
glucose-specific enzyme IIA component of PTS =>  N-acetylmuramic acid PTS permease